LRP2BP
Organism: Homo sapiens
Identifier: Q9P2M1
Protein name: LRP2-binding protein

Regulation collected from pathway and interaction resources:
AR (Androgen receptor) regulates transcription of LRP2BP [HTRIdb; PMID 20610535]
FOXP3 (Forkhead box protein P3) regulates transcription of LRP2BP [HTRIdb; PMID 20554955]
Binding partners, no direction known: LRP2 [HPRD, SPIKE; PMID 12508107, 16713569]

Intercellular roles and location: intracellular